UDP-N-acetyl-alpha-D-glucosamine biosynthesis in Campylobacter hominis (strain ATCC BAA-381 / DSM 21671 / CCUG 45161 / LMG 19568 / NCTC 13146 / CH001A)

Class: Nucleotide-sugar biosynthesis

Sub-pathway: N-acetyl-alpha-D-glucosamine 1-phosphate from alpha-D-glucosamine 6-phosphate (route II)
Step 2 of 2: Bifunctional protein GlmU, gene glmU (CHAB381_0968), UniProt A7I1Y8, EC 2.7.7.23, 2.3.1.157
  alpha-D-glucosamine 1-phosphate + acetyl-CoA = N-acetyl-alpha-D-glucosamine 1-phosphate + CoA + H(+) [RHEA:13725]
  N-acetyl-alpha-D-glucosamine 1-phosphate + UTP + H(+) = UDP-N-acetyl-alpha-D-glucosamine + diphosphate [RHEA:13509]
  Cofactors: Mg(2+)
  Location: Cytoplasm
  Evidence for the pathway: by sequence model

Sub-pathway: UDP-N-acetyl-alpha-D-glucosamine from N-acetyl-alpha-D-glucosamine 1-phosphate
Step 1 of 1: Bifunctional protein GlmU, gene glmU (CHAB381_0968), UniProt A7I1Y8, EC 2.7.7.23, 2.3.1.157
  alpha-D-glucosamine 1-phosphate + acetyl-CoA = N-acetyl-alpha-D-glucosamine 1-phosphate + CoA + H(+) [RHEA:13725]
  N-acetyl-alpha-D-glucosamine 1-phosphate + UTP + H(+) = UDP-N-acetyl-alpha-D-glucosamine + diphosphate [RHEA:13509]
  Cofactors: Mg(2+)
  Location: Cytoplasm
  Function: Catalyzes the last two sequential reactions in the de novo biosynthetic pathway for UDP-N-acetylglucosamine (UDP-GlcNAc). The C-terminal domain catalyzes the transfer of acetyl group from acetyl coenzyme A to glucosamine-1-phosphate (GlcN-1-P) to produce N-acetylglucosamine-1-phosphate (GlcNAc-1-P), which is converted into UDP-GlcNAc by the transfer of uridine 5-monophosphate (from uridine 5-triphosphate), a reaction catalyzed by the N-terminal domain.
  Evidence for the pathway: by sequence model
